Organism: Methanomassiliicoccus intestinalis (strain Issoire-Mx1)

Sub-pathway: O-acetyl-L-homoserine from L-homoserine
Step 1 of 1: Homoserine O-acetyltransferase, gene metAA, UniProt R9T6W8, EC 2.3.1.31
  L-homoserine + acetyl-CoA = O-acetyl-L-homoserine + CoA [RHEA:13701] PMID:28581482
  Location: Cytoplasm
  Function: Transfers an acetyl group from acetyl-CoA to L-homoserine, forming acetyl-L-homoserine.
  Evidence for the pathway: by sequence model

Pathway: L-methionine biosynthesis via de novo pathway (amino-acid biosynthesis) in Methanomassiliicoccus intestinalis (strain Issoire-Mx1).
